EC 5.3.3.8: Delta(3)-Delta(2)-enoyl-CoA isomerase

Other names: 3,2-trans-enoyl-CoA isomerase; acetylene-allene isomerase; Delta(3),Delta(2)-enoyl-CoA isomerase; Delta(3)-cis-Delta(2)-trans-enoyl-CoA isomerase; dodecenoyl-CoA Delta-isomerase; dodecenoyl-CoA isomerase
Class: Isomerases (EC 5.-.-.-) > Intramolecular oxidoreductases (EC 5.3.-.-) > Transposing C=C bonds (EC 5.3.3.-)
Reaction catalysed:
- a (3Z)-enoyl-CoA = a 4-saturated (2E)-enoyl-CoA
- a (3E)-enoyl-CoA = a 4-saturated (2E)-enoyl-CoA
Rhea reactions: (3Z)-dodecenoyl-CoA = (2E)-dodecenoyl-CoA (RHEA:23716); a (3E)-enoyl-CoA = a 4-saturated (2E)-enoyl-CoA (RHEA:45228); a (3Z)-enoyl-CoA = a 4-saturated (2E)-enoyl-CoA (RHEA:45900)
Comments:
- The enzyme participates in the beta-oxidation of fatty acids with double bonds at an odd position.
- Processing of these substrates via the beta-oxidation system results in intermediates with a cis- or trans-double bond at position C3, which cannot be processed further by the regular enzymes of the beta-oxidation system.
- This enzyme isomerizes the bond to a trans bond at position C2, which can be processed further.
- The reaction rate is ten times higher for the (3Z) isomers than for (3E) isomers.
- The enzyme can also catalyze the isomerization of 3-acetylenic fatty acyl thioesters to 2,3-dienoyl fatty acyl thioesters.
Pathways recorded on its proteins:
- Lipid metabolism; fatty acid beta-oxidation (145)

Swiss-Prot proteins (149 in 134 organisms):
- Acinetobacter baumannii (strain AB0057): fadB (B7I3P1)
- Acinetobacter baumannii (strain AB307-0294): fadB (B7H1I0)
- Acinetobacter baumannii (strain ACICU): fadB (B2I2J9)
- Acinetobacter baumannii (strain AYE): fadB (B0VE45)
- Acinetobacter baumannii (strain SDF): fadB (B0VLX4)
- Acinetobacter baylyi (strain ATCC 33305 / BD413 / ADP1): fadB (Q6FF68)
- Aeromonas hydrophila subsp. hydrophila (strain ATCC 7966 / DSM 30187 / BCRC 13018 / CCUG 14551 / JCM 1027 / KCTC 2358 / NCIMB 9240 / NCTC 8049): fadB (A0KEL1)
- Aeromonas salmonicida (strain A449): fadB (A4STF2)
- Aliivibrio fischeri (strain ATCC 700601 / ES114) (Vibrio fischeri): fadB (Q5E8X6)
- Aliivibrio fischeri (strain MJ11) (Vibrio fischeri): fadB (B5FEW8)
- Aliivibrio salmonicida (strain LFI1238) (Vibrio salmonicida (strain LFI1238)): fadB (B6EGU2)
- Arabidopsis thaliana (Mouse-ear cress): AIM1 (Q9ZPI6), ECI1 (O04469), ECI2 (O23299), ECI3 (O23300), MFP2 (Q9ZPI5)
- Bos taurus (Bovine): ECHS1 (Q58DM8)
- Brassica napus (Rape): O49809
- Cavia porcellus (Guinea pig): EHHADH (P55100)
- Citrobacter koseri (strain ATCC BAA-895 / CDC 4225-83 / SGSC4696): fadB (A8ACZ4)
- Colwellia psychrerythraea (strain 34H / ATCC BAA-681) (Vibrio psychroerythus): fadB (Q489W3)
- Cronobacter sakazakii (strain ATCC BAA-894) (Enterobacter sakazakii): fadB (A7MQP0)
- Cucumis sativus (Cucumber): Q39659
- Danio rerio (Zebrafish) (Brachydanio rerio): ehhadh (Q6NYL3)
- Ectopseudomonas mendocina (strain ymp) (Pseudomonas mendocina): fadB (A4XSM8)
- Ectopseudomonas oleovorans (Pseudomonas oleovorans): fadB (Q93Q12)
- Enterobacter cloacae: fadB (Q9F0Y7)
- Enterobacter sp. (strain 638): fadB (A4WFX4)
- Escherichia coli (strain 55989 / EAEC): fadB (B7L9A7)
- Escherichia coli (strain ATCC 8739 / DSM 1576 / NBRC 3972 / NCIMB 8545 / WDCM 00012 / Crooks): fadB (B1IW61)
- Escherichia coli (strain K12 / DH10B): fadB (B1XAK8)
- Escherichia coli (strain K12 / MC4100 / BW2952): fadB (C5A020)
- Escherichia coli (strain K12): fadB (P21177)
- Escherichia coli (strain SE11): fadB (B6I4I6)
- Escherichia coli (strain SMS-3-5 / SECEC): fadB (B1LM32)
- Escherichia coli (strain UTI89 / UPEC): fadB (Q1R466)
- Escherichia coli O127:H6 (strain E2348/69 / EPEC): fadB (B7UNH4)
- Escherichia coli O139:H28 (strain E24377A / ETEC): fadB (A7ZU51)
- Escherichia coli O157:H7: fadB (Q8X8I2)
- Escherichia coli O157:H7 (strain EC4115 / EHEC): fadB (B5YY93)
- Escherichia coli O17:K52:H18 (strain UMN026 / ExPEC): fadB (B7NFE7)
- Escherichia coli O45:K1 (strain S88 / ExPEC): fadB (B7MHD1)
- Escherichia coli O6:H1 (strain CFT073 / ATCC 700928 / UPEC): fadB (Q8FBI2)
- Escherichia coli O6:K15:H31 (strain 536 / UPEC): fadB (Q0TAL0)
- Escherichia coli O7:K1 (strain IAI39 / ExPEC): fadB (B7NV20)
- Escherichia coli O8 (strain IAI1): fadB (B7M649)
- Escherichia coli O81 (strain ED1a): fadB (B7N2F2)
- Escherichia coli O9:H4 (strain HS): fadB (A8A6V1)
- Escherichia fergusonii (strain ATCC 35469 / DSM 13698 / CCUG 18766 / IAM 14443 / JCM 21226 / LMG 7866 / NBRC 102419 / NCTC 12128 / CDC 0568-73): fadB (B7LTY9)
- Homo sapiens (Human): ECHS1 (P30084), EHHADH (Q08426), ECI1 (P42126), ECI2 (O75521)
- Idiomarina loihiensis (strain ATCC BAA-735 / DSM 15497 / L2-TR): fadB (Q5QXH7)
- Klebsiella pneumoniae subsp. pneumoniae (strain ATCC 700721 / MGH 78578): fadB (A6TGM4)
- Klebsiella variicola (strain 342) (Klebsiella pneumoniae): fadB (B5XYH0)
- Mus musculus (Mouse): Echs1 (Q8BH95), Ehhadh (Q9DBM2), Eci1 (P42125), Eci2 (Q9WUR2), Eci3 (Q78JN3)
- Oryza sativa subsp. japonica (Rice): MFP (Q8W1L6)
- Pectobacterium atrosepticum (strain SCRI 1043 / ATCC BAA-672) (Erwinia carotovora subsp. atroseptica): fadB (Q6DAP5)
- Photobacterium profundum (strain SS9): fadB (Q6LW06)
- Photorhabdus laumondii subsp. laumondii (strain DSM 15139 / CIP 105565 / TT01) (Photorhabdus luminescens subsp. laumondii): fadB (Q7MZ92)
- Pongo abelii (Sumatran orangutan) (Pongo pygmaeus abelii): ECHS1 (Q5R646), EHHADH (Q5R5M8)
- Pseudomonas aeruginosa (strain ATCC 15692 / DSM 22644 / CIP 104116 / JCM 14847 / LMG 12228 / 1C / PRS 101 / PAO1): fadB (Q9HZJ2)
- Pseudomonas aeruginosa (strain LESB58): fadB (B7UYR6)
- Pseudomonas aeruginosa (strain UCBPP-PA14): fadB (Q02PH8)
- Pseudomonas entomophila (strain DSM 28517 / CCUG 61470 / CECT 7985 / L48): fadB (Q1I7D4)
- Pseudomonas fluorescens (strain ATCC BAA-477 / NRRL B-23932 / Pf-5): fadB (Q4KFC4)
- Pseudomonas fluorescens (strain Pf0-1): fadB (Q3K9D8)
- Pseudomonas fluorescens (strain SBW25): fadB (C3K613)
- Pseudomonas fragi: fadB (P28793)
- Pseudomonas paraeruginosa (strain DSM 24068 / PA7) (Pseudomonas aeruginosa (strain PA7)): fadB (A6V382)
- Pseudomonas putida (Arthrobacter siderocapsulatus): fadB (Q9AHY3)
- Pseudomonas putida (strain ATCC 47054 / DSM 6125 / CFBP 8728 / NCIMB 11950 / KT2440): fadB (Q88L02)
- Pseudomonas putida (strain ATCC 700007 / DSM 6899 / JCM 31910 / BCRC 17059 / LMG 24140 / F1): fadB (A5W6H0)
- Pseudomonas putida (strain GB-1): fadB (B0KH74)
- Pseudomonas putida (strain W619): fadB (B1J5A5)
- Pseudomonas savastanoi pv. phaseolicola (strain 1448A / Race 6) (Pseudomonas syringae pv. phaseolicola (strain 1448A / Race 6)): fadB (Q48GW3)
- Pseudomonas syringae pv. syringae (strain B728a): fadB (Q4ZRA0)
- Pseudomonas syringae pv. tomato (strain ATCC BAA-871 / DC3000): fadB (Q87ZB2)
- Psychrobacter arcticus (strain DSM 17307 / VKM B-2377 / 273-4): fadB (Q4FQC6)
- Psychrobacter cryohalolentis (strain ATCC BAA-1226 / DSM 17306 / VKM B-2378 / K5): fadB (Q1Q8J9)
- Psychrobacter sp. (strain PRwf-1): fadB (A5WH99)
- Rattus norvegicus (Rat): Echs1 (P14604), Ehhadh (P07896), Eci1 (P23965), Eci2 (Q5XIC0)
- Rickettsia felis (strain ATCC VR-1525 / URRWXCal2) (Rickettsia azadi): RF_0890 (Q4UL32)
- Rickettsia prowazekii (strain Madrid E): RP560 (Q9ZCZ1)
- Rickettsia typhi (strain ATCC VR-144 / Wilmington): RT0547 (Q68WH7)
- Saccharomyces cerevisiae (strain ATCC 204508 / S288c) (Baker's yeast): ECI1 (Q05871)
- Salmonella agona (strain SL483): fadB (B5EZW0)
- Salmonella choleraesuis (strain SC-B67): fadB (Q57HM6)
- Salmonella enteritidis PT4 (strain P125109): fadB (B5QW85)
- Salmonella gallinarum (strain 287/91 / NCTC 13346): fadB (B5RFL6)
- Salmonella newport (strain SL254): fadB (B4SZ85)
- Salmonella paratyphi A (strain AKU_12601): fadB (B5BIZ0)
- Salmonella paratyphi A (strain ATCC 9150 / SARB42): fadB (Q5PKQ2)
- Salmonella paratyphi B (strain ATCC BAA-1250 / SPB7): fadB (A9MYB0)
- Salmonella schwarzengrund (strain CVM19633): fadB (B4TNZ1)
- Salmonella typhi: fadB (Q8Z3C6)
- Salmonella typhimurium (strain LT2 / SGSC1412 / ATCC 700720): fadB (Q9L6L5)
- Serratia proteamaculans (strain 568): fadB (A8G8D1)
- Shewanella amazonensis (strain ATCC BAA-1098 / SB2B): fadB (A1S1I8)
- Shewanella baltica (strain OS155 / ATCC BAA-1091): fadB (A3CYJ4)
- Shewanella baltica (strain OS185): fadB (A6WHA0)
- Shewanella baltica (strain OS195): fadB (A9KU91)
- Shewanella baltica (strain OS223): fadB (B8E3R3)
- Shewanella frigidimarina (strain NCIMB 400): fadB (Q08A39)
- Shewanella halifaxensis (strain HAW-EB4): fadB (B0TLB9)
- Shewanella loihica (strain ATCC BAA-1088 / PV-4): fadB (A3Q8U4)
- Shewanella oneidensis (strain ATCC 700550 / JCM 31522 / CIP 106686 / LMG 19005 / NCIMB 14063 / MR-1): fadB (Q8EKR9)
- Shewanella pealeana (strain ATCC 700345 / ANG-SQ1): fadB (A8GYG0)
- Shewanella piezotolerans (strain WP3 / JCM 13877): fadB (B8CH91)
- Shewanella putrefaciens (strain CN-32 / ATCC BAA-453): fadB (A4Y1B6)
- Shewanella sediminis (strain HAW-EB3): fadB (A8FP63)
- Shewanella sp. (strain ANA-3): fadB (A0KR50)
- Shewanella sp. (strain MR-4): fadB (Q0HPB7)
- Shewanella sp. (strain MR-7): fadB (Q0I0T3)
- Shewanella sp. (strain W3-18-1): fadB (A1RDW6)
- Shewanella woodyi (strain ATCC 51908 / MS32): fadB (B1KCZ3)
- Shigella boydii serotype 18 (strain CDC 3083-94 / BS512): fadB (B2TVJ5)
- Shigella dysenteriae serotype 1 (strain Sd197): fadB (Q32A21)
- Shigella flexneri: fadB (Q83PG1)
- Shigella flexneri serotype 5b (strain 8401): fadB (Q0SZ36)
- Shigella sonnei (strain Ss046): fadB (Q3YVC1)
- Stutzerimonas stutzeri (strain A1501) (Pseudomonas stutzeri): fadB (A4VKA3)
- Vibrio atlanticus (strain LGP32) (Vibrio splendidus (strain Mel32)): fadB (B7VGL4)
- Vibrio campbellii (strain ATCC BAA-1116): fadB (A7N1D2)
- Vibrio cholerae serotype O1 (strain ATCC 39315 / El Tor Inaba N16961): fadB (Q9KNI1)
- Vibrio cholerae serotype O1 (strain ATCC 39541 / Classical Ogawa 395 / O395): fadB (A5F465)
- Vibrio cholerae serotype O1 (strain M66-2): fadB (C3LSI3)
- Vibrio parahaemolyticus serotype O3:K6 (strain RIMD 2210633): fadB (Q87TN9)
- Vibrio vulnificus (strain CMCP6): fadB (Q8DDK6)
- Vibrio vulnificus (strain YJ016): fadB (Q7MQH9)
- Yersinia enterocolitica serotype O:8 / biotype 1B (strain NCTC 13174 / 8081): fadB (A1JIG4)
- Yersinia pestis: fadB (Q8ZAN0)
- Yersinia pestis (strain Pestoides F): fadB (A4TR27)
- Yersinia pestis bv. Antiqua (strain Angola): fadB (A9R754)
- Yersinia pestis bv. Antiqua (strain Antiqua): fadB (Q1C2C4)
- Yersinia pestis bv. Antiqua (strain Nepal516): fadB (Q1CN99)
- Yersinia pseudotuberculosis serotype I (strain IP32953): fadB (Q66FR8)
- Yersinia pseudotuberculosis serotype IB (strain PB1/+): fadB (B2K0Z6)
- Yersinia pseudotuberculosis serotype O:1b (strain IP 31758): fadB (A7FDF2)
- Yersinia pseudotuberculosis serotype O:3 (strain YPIII): fadB (B1JP63)
